KRAS, YWHAE, SP1 and MSRA as biomarkers in endometrial cancer
KRAS, YWHAE, SP1 and MSRA as biomarkers in endometrial cancer. Ye Yang, et al. Transl Cancer Res. 2021 Mar;10(3):1295-1312. PMC8797453, F5

Schematic diagram of the relationship between KRAS, YWHAE and MSRA. KRAS and YWHAE are all associated with PI3K/AKT/mTOR pathway, MSRA stimulated YWHAE, and YWAHE activated KRAS.

Possible Homo sapiens genes, matched automatically to the figure's text: KRAS, YWHAE, MSRA
Possible Mus musculus genes, matched automatically to the figure's text: Kras, Ywhae, Msra
